Reaction: hexadecanoate (MNXM108) + sn-glycero-3-phospho-(1'-rac-glycerol) (MNXM1106891) = 1-Acyl-sn-glycero-3-phosphoglycerol hexadecanoyl (MNXM147675) + H2O (WATER)
Not balanced or not checked.

The same reaction in each source database:
- ModelSEED: H2O + 1-Acyl-sn-glycero-3-phosphoglycerol hexadecanoyl = H+ + Palmitate + Glycerophosphoglycerol

Names: Lysophospholipase L1 (2-acylglycerophosphoglycerol, n-C16:0) (periplasm); LPLIPAL1G160pp; Lysophospholipase L1 (2-acylglycerophosphoglycerol, n-C16:0); lysophospholipase
EC numbers: 3.1.1.5 (lysophospholipase)
Source identifiers: ModelSEED rxn08813
MetaNetX MNXR135857
